dipeptide transport system ATP-binding protein
KEGG ortholog K12371
Symbol: dppD

Pathways:
* ABC transporters (map02010)

Functional classification:
* KEGG Orthology (KO) > Brite Hierarchies > Protein families: signaling and cellular processes > Transporters
* Transporters > ABC transporters, prokaryotic type > Peptide and nickel transporters > Dipeptide transporter

Genes in model organisms:
* Escherichia coli K-12 MG1655: dppD
* Pseudomonas aeruginosa PAO1: PA4505

Cross-references:
* COG: COG0444
* TC: 3.A.1.5

References:
* Letoffe S et al. The housekeeping dipeptide permease is the Escherichia coli heme transporter and functions with two optional peptide binding proteins. Proc Natl Acad Sci U S A 103:12891-6 (2006) doi:10.1073/pnas.0605440103
* Monnet V. Bacterial oligopeptide-binding proteins. Cell Mol Life Sci 60:2100-14 (2003) doi:10.1007/s00018-003-3054-3
